Organism: Rattus norvegicus
Source: PhosphoSitePlus regulatory sites

Modified sites with a known effect (1):
- T567 phosphorylation: QGRDKYKtLRQIRQG | domain ERM_C | function: activity, induced; intracellular localization; phosphorylation | process: cytoskeletal reorganization; signaling pathway regulation | note: regulates endothelial hyperpermeability ;   NHE1/ER/AKT pathway; Induces AKT phosphorylation | PMID 16938849; 19028724; 34054551

Protein: Ezr (ezrin)
Protein type: Cytoskeletal; Motility/polarity/chemotaxis
UniProt: P31977
